L-lysine:tRNAPyl ligase (AMP-forming)
KEGG reaction R07646

Equation:
ATP + L-Lysine + tRNA(Pyl) <=> AMP + Diphosphate + L-Lysyl-tRNA(Pyl)

Compounds:
ATP (C00002, C10H16N5O13P3)
Diphosphate (C00013, H4P2O7)
AMP (C00020, C10H14N5O7P)
L-Lysine (C00047, C6H14N2O2)
tRNA(Pyl) (C16139)
L-Lysyl-tRNA(Pyl) (C16140, C16H29N2O11PR2(C5H8O6PR)n)

Substrate-product pairs:
tRNA(Pyl) / L-Lysyl-tRNA(Pyl) (RC00055)
L-Lysine / L-Lysyl-tRNA(Pyl) (RC00523)
